Target: CASP7
Organism: Homo sapiens
Identifier: P55210
Protein name: Caspase-7

Regulation collected from pathway and interaction resources:
XIAP (E3 ubiquitin-protein ligase XIAP) inhibits CASP7 [CA1, Cui2007, DOMINO, HINT, HPRD, InnateDB, IntAct, Lit-BM-17, Macrophage, SIGNOR, SPIKE, Wang; PMID 10508158, 9230442, 11257230, 9525868, 11257231, 11257232, 11359776, 14512414, 15200957, 19559631, 23979166, 27927753, 31467278, 33961781, 9384571, 9545235, 15580265, 18521960, 19698783, 23074197, 11447297, 11583623, 16189514]
CASP8 (Caspase-8) activates CASP7 [HINT, KEGG, KEGG-MEDICUS, Macrophage, SIGNOR, SPIKE, Wang; PMID 11832478, 8962078, 10872455, 9463409, 9545235, 18073771, 9727491, 18329793]
BIRC2 (Baculoviral IAP repeat-containing protein 2) inhibits CASP7 [CA1, Cui2007, HINT, HPRD, InnateDB, IntAct, KEGG, LMPID, SPIKE, Wang; PMID 9384571, 11084335, 16339151, 19258326, 33961781, 15580265, 16189514]
GZMB (Granzyme B) activates CASP7 [HINT, HPRD, InnateDB, KEGG, SPIKE, Wang; PMID 15569669, 15650747, 17283187, 19103589, 8631895, 21042704]
BIRC5 (Baculoviral IAP repeat-containing protein 5) inhibits CASP7 [CA1, HINT, HPRD, SPIKE, Wang; PMID 9384571, 11170436, 9850056, 11024045, 16189514]
CASP9 (Caspase-9) activates CASP7 [CA1, Cui2007, InnateDB, KEGG, KEGG-MEDICUS, Macrophage, SPIKE, Wang; PMID 9651578, 16352606, 9598997, 17899380, 9922454]
BIRC6 (Dual E2 ubiquitin-conjugating enzyme/E3 ubiquitin-protein ligase BIRC6) inhibits CASP7 [HINT, SPIKE; PMID 15507451, 36758104, 36758106, 15200957]
E2F1 (Transcription factor E2F1) activates (majority of sources) or inhibits CASP7 [ACSN, SPIKE, Wang; PMID 12389032, 18319725, 18660752]
PAK2 (Serine/threonine-protein kinase PAK 2) inhibits CASP7 [IntAct, PhosphoSite, REACH, SIGNOR, Sparser, iPTMnet; PMID 21555521, 27889207, 24505617]
BIRC3 (Baculoviral IAP repeat-containing protein 3) inhibits CASP7 [CA1, Cui2007, HINT, HPRD, InnateDB, SPIKE, Wang; PMID 9384571, 16339151]
CASP10 (Caspase-10) activates CASP7 [HPRD, Macrophage, Wang; PMID 8962078, 8755496]
CASP2 (Caspase-2) activates CASP7 [HPRD, SPIKE, Wang; PMID 11399776, 16189514]
CASP8 complex activates CASP7 [SIGNOR; PMID 18073771, 9727491]
RB1 (Retinoblastoma-associated protein) inhibits CASP7 [HINT, HPRD, Wang; PMID 11420704, 15735701]
BIRC7 (Baculoviral IAP repeat-containing protein 7) inhibits CASP7 [Cui2007, HPRD, KEGG, Wang; PMID 11024045]
CASP1 (Caspase-1) activates CASP7 [SPIKE; PMID 18667412]
CASP10+FADD+FAF1+FAS complex activates CASP7 [SPIKE; PMID 8614469]
CASP12 (Inactive caspase-12) activates CASP7 [KEGG, SPIKE; PMID 12209154]
CASP3 (Caspase-3) activates CASP7 [Cui2007, SPIKE, Wang; PMID 17899380]
EIF2AK2 (Interferon-induced, double-stranded RNA-activated protein kinase) acts on CASP7 [HPRD, PhosphoPoint; PMID 11555640]
HSPA5 (Endoplasmic reticulum chaperone BiP) inhibits CASP7 [BioGRID, HPRD, Wang; PMID 11943137]
LYN (Tyrosine-protein kinase Lyn) acts on CASP7 [HPRD, PhosphoPoint; PMID 12586738]
NAIP (Baculoviral IAP repeat-containing protein 1) inhibits CASP7 [CA1, Cui2007, Wang; PMID 11896143]
PRKCZ (Protein kinase C zeta type) acts on CASP7 [HPRD, PhosphoPoint; PMID 11016947]
SRC (Proto-oncogene tyrosine-protein kinase Src) activates CASP7 [SIGNOR; PMID 24407236]
STK24 (Serine/threonine-protein kinase 24) acts on CASP7 [HPRD, PhosphoPoint; PMID 12107159]
Signalling regulators without a cited paper, each activates CASP7: APAF1, CYCS, FADD, FAF1, FAS, FASLG, TFDP2 [Wang]
Signalling regulators without a cited paper, each inhibits CASP7: COL1A1, E2F2, E2F3, FN1, ITGA1, ITGB1, LAMA1, TFDP1 [Wang]
CTNNB1 (Catenin beta-1) represses transcription of CASP7 [TFactS; PMID 12907606]
E2F1 (Transcription factor E2F1) induces transcription of CASP7 [IntAct, PAZAR, TRRUST, DoRothEA confidence A; PMID 12766778]
IRF1 (Interferon regulatory factor 1) induces transcription of CASP7 [ARACNe-GTEx, JASPAR, TRRUST, DoRothEA confidence A; PMID 10918594]
RUNX3 (Runt-related transcription factor 3) induces transcription of CASP7 [TRRUST, DoRothEA confidence D; PMID 15930301]
SREBF1 (Sterol regulatory element-binding protein 1) induces transcription of CASP7 [HTRI, HTRIdb, DoRothEA confidence D; PMID 19323650]
SREBF2 (Sterol regulatory element-binding protein 2) induces transcription of CASP7 [HTRI, HTRIdb, DoRothEA confidence D; PMID 19323650]
TCF7L2 (Transcription factor 7-like 2) represses transcription of CASP7 [TFactS; PMID 12907606]
hsa-miR-1-3p targets the mRNA of CASP7 [ncRDeathDB; PMID 18818206]
hsa-miR-1-5p targets the mRNA of CASP7 [ncRDeathDB; PMID 18818206]
hsa-miR-106a targets the mRNA of CASP7 [miRTarBase; PMID 23807165]
hsa-miR-106b targets the mRNA of CASP7 [miRTarBase; PMID 22986525]
hsa-miR-125b targets the mRNA of CASP7 [miRecords; PMID 18056640]
hsa-miR-139 targets the mRNA of CASP7 [ncRDeathDB; PMID 24885920]
hsa-miR-140 targets the mRNA of CASP7 [ncRDeathDB; PMID 25538945]
hsa-miR-146;hsa-miR-146a targets the mRNA of CASP7 [miRTarBase; PMID 27449900]
hsa-miR-15a-3p targets the mRNA of CASP7 [ncRDeathDB; PMID 23353574]
hsa-miR-184 targets the mRNA of CASP7 [ncRDeathDB; PMID 24183204]
hsa-miR-205-3p targets the mRNA of CASP7 [ncRDeathDB; PMID 23212344]
hsa-miR-205-5p targets the mRNA of CASP7 [ncRDeathDB; PMID 23212344]
hsa-miR-210-3p targets the mRNA of CASP7 [ncRDeathDB; PMID 24930954]
hsa-miR-210-5p targets the mRNA of CASP7 [ncRDeathDB; PMID 24930954]
hsa-miR-221 targets the mRNA of CASP7 [ncRDeathDB; PMID 22152314]
hsa-miR-221* targets the mRNA of CASP7 [ncRDeathDB; PMID 22152314]
hsa-miR-224-5p targets the mRNA of CASP7 [miRTarBase; PMID 26307684]
hsa-miR-23a* targets the mRNA of CASP7 [ncRDeathDB; PMID 23158364]
hsa-miR-23a-3p targets the mRNA of CASP7 [ncRDeathDB; PMID 23158364]
hsa-miR-371b-5p targets the mRNA of CASP7 [miRTarBase; PMID 32951155]
pcgem1 acts on CASP7 [ncRDeathDB; PMID 16569192]
Phosphorylation at Ser30 by PAK2 [PhosphoSite, REACH, SIGNOR, Sparser; PMID 21555521, 24505617]
Phosphorylation at Thr173 by PAK2 [PhosphoSite, REACH, SIGNOR, Sparser; PMID 21555521, 24505617]
Phosphorylation at Ser239 by PAK2 [PhosphoSite, REACH, SIGNOR, Sparser; PMID 21555521, 24505617, 27889207]
Binding partners, no direction known: ARHGDIA [HINT, InnateDB; PMID 18723680, 19559631]; CASP6 [Cui2007, Wang]; CASP7 [HINT, HPRD, Lit-BM-17; PMID 10873833, 11257230, 11257231, 11701129, 11752425, 15314233, 17697120, 18723680, 18780184, 19530232, 19655253, 21674661, 22795132, 23614665, 23650375, 23868333, 23897474, 24779913, 27032039, 27367566, 28940929, 31334631, 37005499]; CTSG [HPRD, InnateDB; PMID 15650747]; DCTN1 [HPRD, SPIKE; PMID 11425872, 16189514]; GORASP1 [HPRD, SPIKE; PMID 11815631, 16189514]; PTGES3 [HINT, InnateDB; PMID 18723680, 19559631, 22451931]; RNF7 [HPRD, SPIKE; PMID 10082581, 16189514]; SAT1 [HuRI, IntAct; PMID 25416956, 32296183]

Intercellular roles and location: extracellular, intracellular, receptor, secreted
SIGNOR pathways: Inhibition of Apoptosis
NetPath pathways: Advanced glycation end-products (AGE/RAGE); Androgen receptor (AR); B cell receptor (BCR); Oncostatin-M (OSM); TNF-related weak inducer of apoptosis (TWEAK); Tumor necrosis factor (TNF) alpha